NADSYN1 (NAD synthetase 1)
Signalling relations curated in SPIKE. Organism: Homo sapiens.

- Interacts with: CUTC (Y2H) [PMID 16189514]; MYO15B (Y2H) [PMID 16189514]